# NuRF nucleosome remodelling factor
Organism: Drosophila melanogaster
Complex Portal accession: CPX-2362

ATP-dependent chromatin-remodelling complex with intrinsic nucleosome dependent ATPase activity. Appears to promote ATP-dependent nucleosome sliding and transcription from chromatin templates. NURF binds the nucleosome near the DNA entry sites in an asymmetrical fashion and nucleosome sliding occurs in increments of 10 base pairs.

Gene Ontology: NURF complex (GO:0016589); ATP-dependent chromatin remodeler activity (GO:0140658); nucleosome array spacer activity (GO:0140750); histone octamer slider activity (GO:0140751)

Components:
1. Nurf-38 (Inorganic pyrophosphatase, UniProt O77460)
2. Iswi (Chromatin-remodeling complex ATPase chain Iswi, UniProt Q24368)
3. Caf1-55 (Chromatin assembly factor 1 p55 subunit, UniProt Q24572)
4. E(bx) (Nucleosome-remodeling factor subunit NURF301, UniProt Q9W0T1)

EC: 3.6.4, 3.6.1.1
Rhea reactions: RHEA:24576
Evidence: biological system reconstruction evidence based on inference from background scientific knowledge used in manual assertion (ECO:0005547)
References: PMID 19713963, PMID 16821138